MNXR164634: tetrahydroberberine oxidase

Reaction: H(+) (MNXM1) + 2 O2 (MNXM735438) + sinactine (MNXM819216) = 2 H2O2 (MNXM732620) + epiberberine (MNXM819217)
Mass and charge balanced.
Compounds:
- H(+) (MNXM1; mnx:PROTON), H, charge 1, SMILES [H+]
- O2 (MNXM735438; chebi:15379), O2, charge 0, SMILES O=O
- sinactine (MNXM819216; metacycM:CPD-21761), C20H21NO4, charge 0, SMILES COC1=C(OC)C=C2C(=C1)CCN1CC3=C(C=CC4=C3OCO4)C[C@@H]21
- H2O2 (MNXM732620; chebi:16240), H2O2, charge 0, SMILES [H]OO[H]
- epiberberine (MNXM819217; metacycM:CPD-21762), C20H18NO4, charge 1, SMILES COC1=C(OC)C=C2C(=C1)CC[N+]1=CC3=C4OCOC4=CC=C3C=C21
EC numbers: 1.3.3.8 (tetrahydroberberine oxidase)

The same reaction in each source database:
- MetaCyc RXN-20168: sinactine + 2 dioxygen + H+ => epiberberine + 2 hydrogen peroxide
